Schematic diagram of the metabolic cycle of THF and the C1 metabolic pathway
Enzymes of the one-carbon folate metabolism as anticancer targets predicted by survival rate analysis. Jun Koseki, et al. Sci Rep. 2018;8:303. PMC5762868, F1

Possible Homo sapiens genes, matched automatically to the figure's text: MTHFD1L, MTHFD1, SHMT2, ALDH1L2, AMT, MTHFD2
